Pea15a (MGI:MGI:104799)
Organism: Mus musculus
Type: Gene Ontology causal activity model

Annotated activities:
- Pea15a acts causally upstream of or within apoptotic process [automatically integrated combinatorial: PMID 12819136]
- Pea15a acts causally upstream of or within intracellular signal transduction [author statement supported by traceable reference: PMID 8662970]
- Pea15a acts causally upstream of or within negative regulation of extrinsic apoptotic signaling pathway via death domain receptors [direct assay: PMID 10588860]
- Pea15a acts causally upstream of or within positive regulation of extrinsic apoptotic signaling pathway via death domain receptors [direct assay: PMID 10588860]
- Pea15a has protein kinase C binding [author statement supported by traceable reference: PMID 8662970]